DA-302168S
Type: synthetic organic

Targets:
1. GLP-1 receptor [GLP1R] (agonist, full agonist; pEC50 8.9; human; PMID 40257122)
2. Kv11.1 [KCNH2] (inhibitor, inhibition; pIC50 4.5; human; PMID 40257122)